A KEGG ortholog group

Functional classification:
- KEGG Orthology (KO) > Not Included in Pathway or Brite > Unclassified: genetic information processing > Viral proteins

The ortholog described above: Straboviridae anti-restriction nuclease
KEGG ortholog K27579
